Insulin-like growth factor receptor 1 (IGF-1R)– and mammalian target of rapamycin (mTOR)–induced alterations upon the canonical IGF-1R signaling cascade, mitogen-activated protein kinase (MAPK) and receptor tyrosine kinase RTKs in Ewing sarcoma (ES)
IGF-1R and mTOR Blockade: Novel Resistance Mechanisms and Synergistic Drug Combinations for Ewing Sarcoma. Salah-Eddine Lamhamedi-Cherradi, et al. J Natl Cancer Inst. 2016 Dec;108(12):djw182. PMC5241894, F7

Insulin-like growth factor receptor 1 (IGF-1R)– and mammalian target of rapamycin (mTOR)–induced alterations upon the canonical IGF-1R signaling cascade, mitogen-activated protein kinase (MAPK) and receptor tyrosine kinase RTKs in Ewing sarcoma (ES). Average expression of teverse-phase protein lysate array (RPPA) data extracted from EW5 xenograft tumors treated with IGF-1R/mTOR blockade (Figure 6B) have been mapped onto manually curated canonical signaling cascades. The IGF-1R/PI3K/AKT/mTORC1 pathway, which is constitutively active in ES, is highly active in xenograft-control states. Blockade of IGF-1R (second column) or mTOR (third column), respectively, induced cross-resistance by either upregulating pIR-α or maintaining the enhanced activation of downstream oncogenic proteins such as PI3K, AKT, or eIF4E. The IGF-1R/mTOR blockade (Combination, fourth column) statistically significantly inhibited the IGF-1R/mTOR pathway, with prominent effects on IRS1, pPI3K, pAkt, p4EBP1, pS6, and others. The blockade of either IGF-1R or mTOR maintained MAPK pathway signaling levels, which were similar to those of the control group; the blockade of both IGF-1R and mTOR led to greater MEK1/2 inhibition, with the exception of pSRC-Y416. The IGF-1Ri–mTORi combination inhibited several RTKs that are frequently activated in other cancer types, including c-Kit, HER3, and epidermal growth factor receptor (EGFR); however, this treatment upregulated estrogen receptor (ER)-α. Key proteins that were not present in the RPPA or immunoblot panels are given in bold text only. pIR proteins were present in the immunoblot analyses (Figure 6F; Supplementary Figure 7, available online) and are represented here accordantly. Abbreviated gene of the indicated protein is provided in the Supplementary Table (available online) of proteins analyzed in RPPA.

Possible Homo sapiens genes, matched automatically to the figure's text: IGF2, IGFBP2, IGF1, PIR, GRB2, IRS1, PTEN, TSC1, RICTOR, MTOR, TSC2, RHEB, SMAD3, EIF4E, EEF2
